Ligand: DIP-zeta
Organism: Drosophila melanogaster

Receptors in cell-cell communication lists:
1. dpr13: listed by FlyPhoneDB2; other; high rank; annotation
2. dpr14: listed by FlyPhoneDB2; other; high rank; annotation
3. dpr18: listed by FlyPhoneDB2; other; high rank; annotation
4. dpr19: listed by FlyPhoneDB2; other; high rank; annotation
5. dpr20: listed by FlyPhoneDB2; other; high rank; annotation